Ortholog: bile-salt sulfotransferase
KEGG ortholog K11822
Symbol: SULT2A
EC: 2.8.2.14

[Reactions catalysed]
- 7-Hydroxymethyl-12-methylbenz[a]anthracene + 3'-Phosphoadenylyl sulfate <=> 7-Hydroxymethyl-12-methylbenz[a]anthracene sulfate + Adenosine 3',5'-bisphosphate (R09444)

[Pathways]
- Metabolism of xenobiotics by cytochrome P450 (map00980)
- Bile secretion (map04976)
- Chemical carcinogenesis - DNA adducts (map05204)

[Functional classification]
- Enzymes > 2. Transferases > 2.8  Transferring sulfur-containing groups > 2.8.2  Sulfotransferases > 2.8.2.14  bile-salt sulfotransferase

[Genes in model organisms]
- Homo sapiens (human): SULT2A1
- Mus musculus (house mouse): Sult2a1, Sult2a4, Sult2a5, Sult2a3, Sult2a6, Sult2a7, Sult2a8
- Rattus norvegicus (rat): 100360574, 120099768, 134485278, Sult2a6, Sult2a1, Sult2a2

[Cross-references]
- GO: 0047704

[References]
- Huang J et al. Kinetic analysis of bile acid sulfation by stably expressed human sulfotransferase 2A1 (SULT2A1). Xenobiotica 40:184-94 (2010) doi:10.3109/00498250903514607
- Glatt H et al. Human cytosolic sulphotransferases: genetics, characteristics, toxicological aspects. Mutat Res 482:27-40 (2001) doi:10.1016/S0027-5107(01)00207-X
